Tmem79 (MGI:MGI:1919163)
GO-CAM causal activity model. Organism: Mus musculus.

Annotated activities:
- Tmem79 acts causally upstream of or within establishment of skin barrier [PMID 24084074]
- Tmem79 acts causally upstream of or within cornification [PMID 24084074]
- Tmem79 acts causally upstream of or within hair follicle morphogenesis [PMID 24084074]
- Tmem79 acts causally upstream of or within cuticle development [PMID 24084074]
Other statements:
- Tmem79 (located in cytoplasm) [PMID 24084074]